Regulon: IdeR regulon
Organism: Clostridium bolteae ATCC BAA-613
Source: RegPrecise 3
Regulator type: Transcription factor
Regulation mode: repressor
Size: 14 genes in 7 operons
Method: comparative genomics reconstruction; positions are relative to the first gene's start codon
Biological process: Iron homeostasis
Effector: Iron ion, (Fe2+)
Regulator family: DtxR
Regulator locus tag: CLOBOL_00284, CLOBOL_01420, CLOBOL_05596
Regulog: IdeR - Clostridia-3

Regulated operons:
Operon COG0426
  Site: ATTATTAGTGTACACTAATTTA at -107 (score 5.4)
  COG0426 (CLOBOL_00460): flavodoxin
Operon feoB-CLOBOL_05593-fur
  Sites: ATAGTTAGCGAAAGCTAATGAA at -51 (score 5); AAAATAAGAAAAATATAACAAG at -31 (score 4.3)
  feoB (CLOBOL_05594): Ferrous iron transport protein B
  CLOBOL_05593: hypothetical protein
  fur (CLOBOL_05592): Transcriptional regulator for iron transport and metabolism, Fur family
Operon CLOBOL_05595
  Sites: GATGTTAGAAAAATATAACTAA at -210 (score 4.8); AAAGATAGCATACACTAAACAT at -104 (score 5.7)
  CLOBOL_05595: hypothetical protein
Operon ideR
  Site: AAAGTTATGGTATCCTAACTGC at -193 (score 4.4)
  ideR (CLOBOL_00284): Predicted iron-dependent repressor, DtxR family
Operon ideR
  Site: ATGTTTAGTGTATGCTATCTTT at -140 (score 5.2)
  ideR (CLOBOL_05596): Predicted iron-dependent repressor, DtxR family
Operon ideR-PF00881
  Site: CAGATTAGCACTTTCTAACTCT at -91 (score 4.3)
  ideR (CLOBOL_01420): Predicted iron-dependent repressor, DtxR family
  PF00881 (CLOBOL_01421): Putative nitroreductase
Operon CLOBOL_00283-feoA-feoB-CLOBOL_00280-COG2217
  Site: GCAGTTAGGATACCATAACTTT at -81 (score 4.3)
  CLOBOL_00283: hypothetical protein
  feoA (CLOBOL_00282): Ferrous iron transport protein A
  feoB (CLOBOL_00281): Ferrous iron transport protein B
  CLOBOL_00280: hypothetical protein
  COG2217 (CLOBOL_00279): Cation transporting ATPase
